TauR regulon
Jannaschia sp. CCS1, RegPrecise 3

Biological process: Taurine utilization
Effector: Taurine
Regulator family: GntR/MocR
Regulator locus tag: Jann_2850
Regulog: TauR - Rhodobacterales
Regulator type: Transcription factor
Size: 7 genes in 3 operons
Method: comparative genomics reconstruction; positions are relative to the first gene's start codon

Regulated operons:
- xsc-pta. Site: CTGGCCTTAT-(12)-TTGGCCCTAC at -106 (score 8.6). Genes: xsc (Jann_2846): Sulfoacetaldehyde acetyltransferase (EC 2.3.3.15); pta (Jann_2847): Phosphate acetyltransferase (EC 2.3.1.8).
- bisC-hybA-dmsC. Sites: TTGGTCTCAA-(13)-CTGGCCCTAT at -120 (score 8.8); CTGGCCCTAT-(12)-TTGGCCATAG at -97 (score 8). Genes: bisC (Jann_1443): molybdopterin oxidoreductase Fe4S4 protein; hybA (Jann_1442): 4Fe-4S ferredoxin, iron-sulfur binding; dmsC (Jann_1441): DMSO reductase anchor subunit (DmsC).
- COG161(BioA)-dadA (tauD?). Site: CTGGCCTTAC-(12)-CTGGCCCTAC at -106 (score 8.8). Genes: COG161(BioA) (Jann_2848): aminotransferase class-III; dadA (tauD?) (Jann_2849): FAD dependent oxidoreductase/Sarcosine dehydrogenase (EC 1.5.99.1).
